Peptidoglycan biosynthesis in Streptococcus uberis (strain ATCC BAA-854 / 0140J)

Class: Cell wall biogenesis

Member: D-alanine--D-alanine ligase, gene ddl (SUB1257), UniProt B9DUS0, EC 6.3.2.4
  2 D-alanine + ATP = D-alanyl-D-alanine + ADP + phosphate + H(+) [RHEA:11224]
  Cofactors: Mg(2+), Mn(2+)
  Location: Cytoplasm
  Evidence for the pathway: by sequence model
Member: Phospho-N-acetylmuramoyl-pentapeptide-transferase, gene mraY (SUB1418), UniProt B9DV75, EC 2.7.8.13
  UDP-N-acetyl-alpha-D-muramoyl-L-alanyl-gamma-D-glutamyl-L-lysyl-D-alanyl-D-alanine + di-trans,octa-cis-undecaprenyl phosphate = Mur2Ac(oyl-L-Ala-gamma-D-Glu-L-Lys-D-Ala-D-Ala)-di-trans,octa-cis-undecaprenyl diphosphate + UMP [RHEA:21920]
  Cofactors: Mg(2+)
  Location: Cell membrane; Multi-pass membrane protein
  Evidence for the pathway: by sequence model
Member: UDP-N-acetylenolpyruvoylglucosamine reductase, gene murB (SUB0817), UniProt B9DRZ6, EC 1.3.1.98
  UDP-N-acetyl-alpha-D-muramate + NADP(+) = UDP-N-acetyl-3-O-(1-carboxyvinyl)-alpha-D-glucosamine + NADPH + H(+) [RHEA:12248]
  Cofactors: FAD
  Location: Cytoplasm
  Function: Cell wall formation.
  Evidence for the pathway: by sequence model
Member: UDP-N-acetylmuramoylalanine--D-glutamate ligase, gene murD (SUB1294), UniProt B9DUV7, EC 6.3.2.9
  UDP-N-acetyl-alpha-D-muramoyl-L-alanine + D-glutamate + ATP = UDP-N-acetyl-alpha-D-muramoyl-L-alanyl-D-glutamate + ADP + phosphate + H(+) [RHEA:16429]
  Location: Cytoplasm
  Function: Cell wall formation. Catalyzes the addition of glutamate to the nucleotide precursor UDP-N-acetylmuramoyl-L-alanine (UMA).
  Evidence for the pathway: by sequence model
Member: UDP-N-acetylglucosamine--N-acetylmuramyl-(pentapeptide) pyrophosphoryl-undecaprenol N-acetylglucosamine transferase, gene murG (SUB1293), UniProt B9DUV6, EC 2.4.1.227
  Mur2Ac(oyl-L-Ala-gamma-D-Glu-L-Lys-D-Ala-D-Ala)-di-trans,octa-cis-undecaprenyl diphosphate + UDP-N-acetyl-alpha-D-glucosamine = beta-D-GlcNAc-(1->4)-Mur2Ac(oyl-L-Ala-gamma-D-Glu-L-Lys-D-Ala-D-Ala)-di-trans,octa-cis-undecaprenyl diphosphate + UDP + H(+) [RHEA:23192]
  Location: Cell membrane; Peripheral membrane protein; Cytoplasmic side
  Function: Cell wall formation. Catalyzes the transfer of a GlcNAc subunit on undecaprenyl-pyrophosphoryl-MurNAc-pentapeptide (lipid intermediate I) to form undecaprenyl-pyrophosphoryl-MurNAc-(pentapeptide)GlcNAc (lipid intermediate II).
  Evidence for the pathway: by sequence model
Member: Glutamate racemase, gene murI (SUB0400), UniProt B9DTR9, EC 5.1.1.3
  L-glutamate = D-glutamate [RHEA:12813]
  Function: Provides the (R)-glutamate required for cell wall biosynthesis.
  Evidence for the pathway: by sequence model
